Organism: Gallus gallus

Receptors in cell-cell communication lists:
1. FZD1 (Frizzled-1): listed by ConnectomeDB2025; inferred from the human pair; PMID 10557084, 28733458
2. FZD10 (Frizzled-10): listed by ConnectomeDB2025; inferred from the human pair; PMID 28733458
3. FZD2 (Frizzled-2 (Fragment)): listed by ConnectomeDB2025; inferred from the human pair; PMID 28733458
4. FZD4 (Frizzled-4): listed by ConnectomeDB2025; inferred from the human pair; PMID 28733458
5. FZD5: listed by ConnectomeDB2025; inferred from the human pair; PMID 28733458
6. FZD7 (Frizzled-7): listed by ConnectomeDB2025; inferred from the human pair; PMID 18313787, 25892522, 28733458
7. FZD8 (Frizzled-8 (Fragment)): listed by ConnectomeDB2025; inferred from the human pair; PMID 18528331
8. LRP5: listed by ConnectomeDB2025; inferred from the human pair; PMID 33236989
9. LRP6: listed by ConnectomeDB2025; inferred from the human pair; PMID 18528331, 20713706, 33545636
10. ROR2: listed by ConnectomeDB2025; inferred from the human pair; PMID 15388793
11. RYK: listed by ConnectomeDB2025; PMID 16280981

Ligand: WNT3